LINC01141 (Homo sapiens): relations recorded in Comparative Toxicogenomics Database

LINC01141 is affected by (+)-catechin [PMID 24763279]; Aflatoxin B2 alpha [PMID 30157460]; benzo[a]pyrene [PMID 30157460]; benzo[e]pyrene [PMID 30157460]; methapyrilene [PMID 30157460].